Text mining of the figure suggests these Homo sapiens genes: TRAF6, SMAD2, SMAD3, SMAD4

Caption: Smad-mediated signaling occurs in association with nascent clathrin-dependent endosomal compartments, while receptor-induced non-Smad signaling pathways emanate from caveolar compartments or are not yet known to associate with either type of compartment. TGF-β-induced ERK/MAPK pathway activation occurs in caveolar lipid raft compartments and requires ShcA. TGF-β-induced PI3K-AKT signaling has also been shown to emanate from caveolar lipid raft compartments and to require ShcA, raising the possibility that both pathways initiate from the same receptor complexes. However, TGF-β-induced AKT activation was also shown in different cells to require TRAF6 and to not require the TβRI kinase activity, suggesting that it initiates from different receptor complexes, as shown. TGF-β-induced p38 MAPK and JNK activation has been shown to require TRAF6 and to be initiated by TAK1 activation, while TGF-β-induced p38 MAPK activation has been localized to cholesterol-rich lipid raft compartments, suggesting the existence of distinct complexes for TGF-β-induced p38MAPK, JNK and NFκB signaling, as shown. Whether Smad7 association with the type I receptor facilitates, is required for or antagonizes TGF-β-induced p38 MAPK activation is unclear because of seemingly conflicting reports.Credit: Veronica Falconieri Hays/Science Signaling
Paper: Specificity, versatility and control of TGF-β family signaling. Rik Derynck, et al. Sci Signal. 2019 Feb 26;12(570):eaav5183. PMC6800142, Figure 7
Pathway figure: TGFB receptors activate Smad signaling and non-Smad signal transduction pathways
